EC 7.5.2.13: ABC-type D-xylose/L-arabinose transporter

Reaction catalysed:
- D-xylose(out) + ATP + H2O = D-xylose(in) + ADP + phosphate + H(+)
- L-arabinose(out) + ATP + H2O = L-arabinose(in) + ADP + phosphate + H(+)
Comments:
- ATP-binding cassette (ABC) type transporter with a 10-transmembrane-spanning (TMD) subunit and a single nucleotide binding domain.
- The enzyme from the archaeon Sulfolobus acidocaldarius interacts with an extracytoplasmic sugar-binding protein and mediates the uptake of of D-xylose and L-arabinose (cf. EC 7.5.2.10 and EC 7.5.2.12).
Class: Translocases (EC 7.-.-.-) > Catalysing the translocation carbohydrates and their derivatives (EC 7.5.-.-) > Linked to the hydrolysis of a nucleoside triphosphate (EC 7.5.2.-)
Rhea reactions: D-xylose(out) + ATP + H2O = D-xylose(in) + ADP + phosphate + H(+) (RHEA:29899); L-arabinose(out) + ATP + H2O = L-arabinose(in) + ADP + phosphate + H(+) (RHEA:30007)

Swiss-Prot proteins (3 in 2 organisms):
- Haloferax volcanii (strain ATCC 29605 / DSM 3757 / JCM 8879 / NBRC 14742 / NCIMB 2012 / VKM B-1768 / DS2) (Halobacterium volcanii): xacJ (D4GP38), xacK (D4GP39)
- Sulfolobus acidocaldarius (strain ATCC 33909 / DSM 639 / JCM 8929 / NBRC 15157 / NCIMB 11770): xylG (P0DTT6)
